Relations of Homo sapiens MIR3663 in Comparative Toxicogenomics Database, through Pathway Commons
This database curates links between chemicals and genes. Its gene-to-gene pairs are inferred by rule, often only because both genes are linked to the same chemical, so the cited papers may not show a direct effect.

MIR3663 changes the state of EGFR [PMID 33838155]; MAPK1 [PMID 33838155]; MAPK3 [PMID 33838155]; RELA [PMID 33838155].
MIR3663 controls expression of BCL2 [PMID 33838155]; SH3GL1 [PMID 33838155].
MIR3663 is affected by baicalein [PMID 33838155]; ochratoxin A [PMID 30559759]; potassium bromate [PMID 30559759]; toluene [PMID 28245982].